Relations of Homo sapiens phosphatidyl-L-serine in PathBank, through Pathway Commons
These relations were computed from reaction records, so a cited paper may support only one of the underlying steps.

phosphatidyl-L-serine is used to produce 1,2-dihexadecanoyl-sn-glycero-3-phosphoethanolamine zwitterion.